TYK2 (Homo sapiens): relations recorded in Comparative Toxicogenomics Database
Gene-to-gene relations here were derived automatically, often by joining two papers through a shared chemical. They need not mean that one gene acts on the other.

TYK2 has its expression controlled by SOCS3 [PMID 29031523].
TYK2 is affected by 2,2',4,4',5,5'-hexachlorobiphenyl [PMID 19632255]; 2-palmitoylglycerol [PMID 37199045]; 5-aza-2'-deoxycytidine [PMID 24762999]; Arsenic Trioxide [PMID 24762999]; FR900359 [PMID 37730182]; L-ascorbic acid [PMID 30597948]; acetylsalicylic acid [PMID 15928584]; all-trans-retinoic acid [PMID 33167477]; aristolochic acid A [PMID 33212167]; bisphenol A [PMID 31601247]; cannabidiol [PMID 31801206]; cobalt dichloride [PMID 19320972]; fulvestrant [PMID 31601247]; isoquercitrin [PMID 30597948]; menadione [PMID 20044591]; methyl methanesulfonate [PMID 23649840]; obeticholic acid [PMID 27939613]; ozone [PMID 35430440]; paracetamol [PMID 22230336]; perfluorohexanesulfonic acid [PMID 25812627]; perfluorononanoic acid [PMID 25812627]; perfluorooctane-1-sulfonic acid [PMID 25812627]; perfluorooctanoic acid [PMID 25812627]; ponatinib [PMID 19878872]; rigosertib [PMID 25472472].
TYK2 is affected by sodium arsenite [PMID 12760830]; taurine [PMID 16579726]; temozolomide [PMID 31758290].